sphing-4-enine + hexadecanoyl-CoA = N-hexadecanoylsphing-4-enine + CoA + H(+)
Rhea reaction RHEA:36687

Participants:
- sphing-4-enine [sphingosine(1+)]: CHEBI:57756; formula C18H38NO2, charge 1; SMILES CCCCCCCCCCCCC/C=C/[C@@H](O)[C@@H]([NH3+])CO
- hexadecanoyl-CoA [palmitoyl-CoA(4−)]: CHEBI:57379; formula C37H62N7O17P3S, charge -4; SMILES CCCCCCCCCCCCCCCC(=O)SCCNC(=O)CCNC(=O)[C@H](O)C(C)(C)COP(=O)([O-])OP(=O)([O-])OC[C@H]1O[C@@H](n2cnc3c(N)ncnc32)[C@H](O)[C@@H]1OP(=O)([O-])[O-]
- N-hexadecanoylsphing-4-enine [N-hexadecanoylsphingosine]: CHEBI:72959; formula C34H67NO3, charge 0; SMILES CCCCCCCCCCCCC/C=C/[C@@H](O)[C@H](CO)NC(=O)CCCCCCCCCCCCCCC
- CoA [coenzyme A(4−)]: CHEBI:57287; formula C21H32N7O16P3S, charge -4; SMILES CC(C)(COP(=O)([O-])OP(=O)([O-])OC[C@H]1O[C@@H](n2cnc3c(N)ncnc32)[C@H](O)[C@@H]1OP(=O)([O-])[O-])[C@@H](O)C(=O)NCCC(=O)NCCS
- H(+) [hydron]: CHEBI:15378; formula H, charge 1; SMILES [H+]
Reaction SMILES (left to right): CCCCCCCCCCCCC/C=C/[C@@H](O)[C@@H]([NH3+])CO.CCCCCCCCCCCCCCCC(=O)SCCNC(=O)CCNC(=O)[C@H](O)C(C)(C)COP(=O)([O-])OP(=O)([O-])OC[C@H]1O[C@@H](N2C=NC3=C2N=CN=C3N)[C@H](O)[C@@H]1OP(=O)([O-])[O-]>>CCCCCCCCCCCCC/C=C/[C@@H](O)[C@H](CO)NC(=O)CCCCCCCCCCCCCCC.CC(C)(COP(=O)([O-])OP(=O)([O-])OC[C@H]1O[C@@H](N2C=NC3=C2N=CN=C3N)[C@H](O)[C@@H]1OP(=O)([O-])[O-])[C@@H](O)C(=O)NCCC(=O)NCCS.[H+]
Status: approved, chemically balanced.
Gene Ontology function: GO:0050291 sphingosine N-acyltransferase activity
Specific form of: sphing-4-enine + a fatty acyl-CoA = an N-acylsphing-4-enine + CoA + H(+) (RHEA:23768); a sphingoid base + hexadecanoyl-CoA = an N-hexadecanoyl-sphingoid base + CoA + H(+) (RHEA:61472)

Enzymes curated in Swiss-Prot (10 proteins, 4 organisms):
- Arabidopsis thaliana (Mouse-ear cress): LOH2, Ceramide synthase LOH2 (Q9LJK3; physiological direction left-to-right; experimental; PMID:21666002, PMID:21883234, PMID:26635357)
- Homo sapiens (Human): CERS6, Ceramide synthase 6 (Q6ZMG9; physiological direction left-to-right; experimental; PMID:31916624); TLCD3B, Ceramide synthase (Q71RH2; by similarity); CERS5, Ceramide synthase 5 (Q8N5B7; physiological direction left-to-right; experimental; PMID:31916624); CERS2, Ceramide synthase 2 (Q96G23; physiological direction left-to-right; by similarity)
- Mus musculus (Mouse): Tlcd3b, Ceramide synthase (Q7TNV1; experimental; PMID:23275342); Cers6, Ceramide synthase 6 (Q8C172; physiological direction left-to-right; by similarity); Cers2, Ceramide synthase 2 (Q924Z4; physiological direction left-to-right; experimental; PMID:23275342, PMID:38961186); Cers5, Ceramide synthase 5 (Q9D6K9; physiological direction left-to-right; experimental; PMID:12912983, PMID:38961186)
- Bos taurus (Bovine): CERS2, Ceramide synthase 2 (Q3ZBF8; physiological direction left-to-right; by similarity)

Literature: PMID:12912983, PMID:31916624, PMID:23275342, PMID:26635357
